Intestinal mucosa
Organism: Homo sapiens
Source: UniProt tissue, tissue

Members (4):
1. MAPKBP1, NDUFA13, OTC, PRKG2